Mitochondrial-Derived Peptides in Diabetes and Its Complications
Mitochondrial-Derived Peptides in Diabetes and Its Complications. Ying Wu, et al. Front Endocrinol (Lausanne). 2021;12:808120. PMC8851315, F1

Role of mitochondria derived peptides in cells and their regulation of related diseases. HN acts by activating formylpeptide-like receptors (FPRL) and heterotrimeranthroinin receptors composed of GP130 ciliated neurotrophic factor receptor (CNTFR) and WSX-1. In addition, HN promotes phosphorylated STAT3 dimer entry into the nucleus to regulate gene transcription and activates the FPRL1/2-ERK1/2 pathway to play a protective role in cell. MOTS-c translocates to the nucleus in a 5’ -adenosine monophosphat-activated protein kinase (AMPK) -dependent manner after metabolic stress. MOTS-c regulates a wide range of genes in response to glucose restriction, including genes with antioxidant response elements (ARE), and interacts with stress response transcription factors that regulate ARE, such as the nuclear factor erythrocyte 2-associated factor 2 (NFE2L2/NRF2), to enhance mitochondrial function and thus maintain cellular homeostasis. SHLPs can enhance insulin sensitivity, promote adipocyte 3T3-L1 differentiation, inhibit the expression of caspase and ROS, and play a cellular protective role.

Text mining of the figure suggests these Homo sapiens genes: CNTFR, STAT3, BAX, BID
